Pathway figure: Decline in biological resilience as key manifestation of aging: Potential mechanisms and role in health and longevity
Paper: Decline in biological resilience as key manifestation of aging: Potential mechanisms and role in health and longevity. Svetlana Ukraintseva, et al. Mech Ageing Dev. ;194:111418-111418. PMC7882032, F4
Possible Homo sapiens genes, matched automatically to the figure's text: TSC1, TSC2, SESN1, SESN2, ATM, ATR, MDM2

Caption: Simplified picture of the aging-related signaling pathways that have been in major focus of experimental aging research: IGF-1/AKT/FOXO3 - mediated growth/survival, TP53/P21/P16 - mediated apoptosis/senescence/autophagy, and mTOR/S6K - mediated autophagy/survival/growth. These pathways biologically interact and together decide on specific outcomes of cell responses to stress/damage, such as apoptosis, senescence, survival, growth, division, or autophagy. The choice of a particular outcome in given conditions may differ between carriers of different genotypes, which might contribute to the differences in pace of aging between individuals, species or strains (Image by Ukraintseva© 2020, using MetaCore Pathway Map Creator tool from Clarivate Analytics).
